Left side:
- L-serine [L-serine zwitterion] (outside): CHEBI:33384; formula C3H7NO3, charge 0; SMILES [NH3+][C@@H](CO)C(=O)[O-]
- L-glutamine [L-glutamine zwitterion] (inside): CHEBI:58359; formula C5H10N2O3, charge 0; SMILES NC(=O)CC[C@H]([NH3+])C(=O)[O-]
- Na(+) [sodium(1+)] (outside): CHEBI:29101; formula Na, charge 1; SMILES [Na+]
Right side:
- L-serine [L-serine zwitterion] (inside): CHEBI:33384; formula C3H7NO3, charge 0; SMILES [NH3+][C@@H](CO)C(=O)[O-]
- L-glutamine [L-glutamine zwitterion] (outside): CHEBI:58359; formula C5H10N2O3, charge 0; SMILES NC(=O)CC[C@H]([NH3+])C(=O)[O-]
- Na(+) [sodium(1+)] (inside): CHEBI:29101; formula Na, charge 1; SMILES [Na+]
Reaction SMILES (left to right): [NH3+][C@@H](CO)C(=O)[O-].NC(=O)CC[C@H]([NH3+])C(=O)[O-].[Na+]>>[NH3+][C@@H](CO)C(=O)[O-].NC(=O)CC[C@H]([NH3+])C(=O)[O-].[Na+]
Status: approved, transport across a membrane, chemically balanced.

Enzymes curated in Swiss-Prot (6 proteins, 6 organisms):
- Homo sapiens (Human): SLC1A5, Neutral amino acid transporter B(0) (Q15758; experimental; PMID:23756778, PMID:32733894)
- Bos taurus (Bovine): SLC1A5, Neutral amino acid transporter B(0) (Q95JC7; by similarity)
- Macaca fascicularis (Crab-eating macaque) (Cynomolgus monkey): SLC1A5, Neutral amino acid transporter B(0) (Q4R8W8; by similarity)
- Mus musculus (Mouse): Slc1a5, Neutral amino acid transporter B(0) (P51912; by similarity)
- Oryctolagus cuniculus (Rabbit): SLC1A5, Neutral amino acid transporter B(0) (O19105; by similarity)
- Rattus norvegicus (Rat): Slc1a5, Neutral amino acid transporter B(0) (D3ZJ25; by similarity)

Literature: PMID:23756778, PMID:32733894

These participants make up RHEA:70887: L-serine(out) + L-glutamine(in) + Na(+)(out) = L-serine(in) + L-glutamine(out) + Na(+)(in)
